Network visualization of pathways enriched with genes influencing platinum-based treatment response in oral cancer.Hexagon shapes are genes
Identification of Targetable Pathways in Oral Cancer Patients via Random Forest and Chemical Informatics. John Schomberg. Cancer Inform. 2019;18:1176935119889911. PMC6883365, F1

Network visualization of pathways enriched with genes influencing platinum-based treatment response in oral cancer.Hexagon shapes are genes. Dark red genes are of greater influence based on random forest analysis results (within top 5% of influential genes), white genes do not fall within the criteria of being in the top 5% of influential genes. All 4 common pathways enriched in patients receiving platinum and non-platinum therapy (described in ) were merged into one pathway using Cytoscape. Genes were clustered according to the Reactome Pathway Plugin available via Cytoscape.

Text mining of the figure suggests these Homo sapiens genes: WIF1, GNG2, PLCG2, RGS9, WLS, ARL2, FYN, GNAZ, CPT1A, TRRAP, GNB1, GNG4, NFATC2, GNAI1, ASH2L, SRC, GNG12, LONP2, TBCE, GNGT2, RGS11, RGS7, LYN, KIF13A, GNB4, GNG7, GNB2, KRAS, SNX3, RGS6, RAF1, PPARD, LEF1, TCP1, PORCN, SYK, HADH, PYGO1, PAK1, CCT7, GNG11, HDAC3, HRAS, TUBB, PAK2, GNG10, TBCC, CCS, TERT, LEO1, PFDN2, CCT4, MED17, VPS26A, CUL1, SOX4, SKP1, MED19, MED23, MED22, TLE2, RYK, APC, BTRC, PSMB1, CTBP2, SOX13, MED13L, MED31, DKK1, PSMD3, MED20, DKK4, FRAT2, MED29, MED16, RSPO3, MED13, PSMC3, CCNC, PPARA, YWHAZ, MED12, CREBBP, PSMD1, RORA, UBE2N, FZD2, GSK3B, TLE1, LRP5, CDK19, AKT1, MED8, MED21, CHUK, HELZ2, NFYC, AHR, PSMD6, FZD4, ZNRF3, RELA, LGR4, SOX2, AHRR, DVL3, KLHL12, SRY, MTF1, CUL3, PSMD7, TNKS, NCOA2, CBY1, ARNT, SMURF2, FZD6, UBB, SFRP2, RNF146, PSMD10, SOX6, NPAS2, TAB1, SOST, MED28, XPO1, ESRRA, PSMD2, NFYA, TEAD2, NFYB, ARNT2, UBC, FZD8, TAB3, SP1, USP8, NCOA6, SOX3, IKBKB, TEAD1, GNAT1, GNB3, HT, RGS1, FBXW4, GNB5, XRN2, TBCD, ACTB, TBCA, GNG3, TUBA3E, CCT2, GNG13, TBCB, CCT3, MED11, MED9, SOX1, RSPO4, FZD1, PSMD14, TBL1X, DVL1, PSMB2, PSMC2, AKT2, NFKBIA, SFRP1, TAB2, PSMB9, SIN3A, PSMD8
